Reaction catalysed:
- a 7-hydroxyisoflavone + UDP-alpha-D-glucose = a 7-hydroxyisoflavone 7-O-beta-D-glucoside + UDP + H(+)
Rhea reactions: formononetin + UDP-alpha-D-glucose = ononin + UDP (RHEA:17497); biochanin A + UDP-alpha-D-glucose = biochanin A 7-O-beta-D-glucoside + UDP + H(+) (RHEA:55416); daidzein + UDP-alpha-D-glucose = daidzein 7-O-beta-D-glucoside + UDP (RHEA:56048); genistein + UDP-alpha-D-glucose = genistein 7-O-beta-D-glucoside + UDP + H(+) (RHEA:56056); a 7-hydroxyisoflavone + UDP-alpha-D-glucose = a 7-hydroxyisoflavone 7-O-beta-D-glucoside + UDP + H(+) (RHEA:56344)

Swiss-Prot proteins (10 in 6 organisms):
- Bos taurus (Bovine): UGT3A1 (Q1LZI1)
- Glycine max (Soybean) (Glycine hispida): GmIF7GT1 (A6BM07)
- Homo sapiens (Human): UGT3A1 (Q6NUS8), UGT3A2 (Q3SY77)
- Mus musculus (Mouse): Ugt3a1 (Q3UP75), Ugt3a2 (Q8JZZ0)
- Pueraria montana var. lobata (Kudzu vine) (Pueraria lobata): UGT13 (A0A067YBQ3), UGT1 (A0A067YB04)
- Punica granatum (Pomegranate): UGT84A23 (A0A193AUF6), UGT84A24 (A0A193AU77)

This is EC 2.4.1.170, isoflavone 7-O-glucosyltransferase.
Class: Transferases (EC 2.-.-.-) > Glycosyltransferases (EC 2.4.-.-) > Hexosyltransferases (EC 2.4.1.-)
Comments:
- The 4'-methoxy isoflavones biochanin A and formononetin and, more slowly, the 4'-hydroxy isoflavones genistein and daidzein, can act as acceptors.
- The enzyme does not act on isoflavanones, flavones, flavanones, flavanols or coumarins.
